Inactivation of Ptc by Hh ( Hedgehog signaling pathway )

Organism: Homo sapiens
Source: INOH (Pathway Commons 12) MI0026170

PMID: 15205520, 17916724, 17182898, 11731473

Steps:

Step 1. Binding
Inputs: Hh-Np {fragment, palmitoylated, cholesterol modified} [extracellular] + Ptc [plasma membrane (integral to plasma membrane)]
Outputs: Hh:Ptc {form 1} [plasma membrane]
Where:
  Hh-Np: family of Homo sapiens DHH, SHH, IHH; Drosophila melanogaster hh
  Ptc: any of PTCH1, PTCH2
  Hh:Ptc {form 1} = complex of Hh-Np {palmitoylated, cholesterol modified, fragment}, Ptc
PMID: 17182898, 11731473, 15205520, 10500113, 17916724, 8906787, 11257109, 8906794
Follows, from another pathway: Secretory pathway of Hh ( Hedgehog signaling pathway )

Members (5): DHH, IHH, PTCH1, PTCH2, SHH
Drosophila melanogaster genes: hh